Type: protein
Organism: Homo sapiens

Curated causal relations that act on it:
1. PTPRA (Receptor-type tyrosine-protein phosphatase alpha) down-regulates the activity of [this protein] by dephosphorylation.
  Evidence (PMID 18474358; Homo sapiens): Here, we report that [this protein], a host protein involved in vesicle trafficking, is dephosphorylated by PtpA leading to a block of phagosome maturation by M. tuberculosis. These data suggest that M. tuberculosis PtpA inhibits phagosome maturation.To assess the role of [this protein] in phagosome maturation, we attenuated the expression of endogenous [this protein] expression in THP-1 cells using a siRNA based approach.

Regulated entity: VPS33B
Identifier: Q9H267
Protein name: Vacuolar protein sorting-associated protein 33B